Inhibition of NAPDH Oxidase 2 (NOX2) Prevents Oxidative Stress and Mitochondrial Abnormalities Caused by Saturated Fat in Cardiomyocytes
Inhibition of NAPDH Oxidase 2 (NOX2) Prevents Oxidative Stress and Mitochondrial Abnormalities Caused by Saturated Fat in Cardiomyocytes. Leroy C. Joseph, et al. PLoS One. 2016;11(1):e0145750. PMC4710525, F8

Saturated fats are internalized by cardiomyocytes and transported to the mitochondria to be used as a fuel source for beta-oxidation, causing a low level of mitochondrial ROS. This activates PKC, which in turn activates NOX2. ROS from NOX2 and mitochondrial ROS amplify each other in a feed-forward cycle that promotes greater ROS production and sarcoplasmic reticulum (SR) calcium leak.
